prochloraz
Bos taurus, Comparative Toxicogenomics Database, MeSH C045362

Prochloraz results in increased expression of protein:
- ABCB1 (PMID 27028005)
- ABCG2 (PMID 23081912)

Prochloraz results in increased expression of mRNA:
- ABCC1 (PMID 27028005)
- ABCG2 (PMID 23081912)

Prochloraz results in increased activity of protein:
- AHR (PMID 32764792)
- CYP1A1 (PMID 23081912)

Interactions in context:
- [prochloraz results in increased activity of AHR protein] which results in increased expression of CYP1A1 mRNA (PMID 32764792)
